Organism: Homo sapiens
Source: PhosphoSitePlus regulatory sites

Modified sites with a known effect (4):
- T410 phosphorylation: GPGDTTStFCGTPNY | domain Pkinase | function: molecular association, regulation; protein conformation; enzymatic activity, induced | process: cytoskeletal reorganization | protein binding: TNNI1 (induced); desmin (induced); TPM1 (induced); MYO1C (induced); TNNT1 (induced) | PMID 10075713; 12887331; 12970779; 15314172; 16129678; 17335005; 17724026; 18258854; 20407013; 21281788
- Y417 phosphorylation: TFCGTPNyIAPEILR | domain Pkinase | function: enzymatic activity, induced | PMID 20407013
- Y428 phosphorylation: EILRGEEyGFSVDWW | domain Pkinase | function: protein conformation | PMID 17335005
- T560 phosphorylation: TSEPVQLtPDDEDAI | domain Pkinase_C | function: protein conformation; phosphorylation | process: carcinogenesis, induced; cytoskeletal reorganization; signaling pathway regulation | protein binding: TNNI1 (induced); desmin (induced); TPM1 (induced); MYO1C (induced); TNNT1 (induced) | note: regulates mTORC2-PKC?-cPLA2 signaling | PMID 17724026; 25002577; 32559461

Protein: PRKCZ (protein kinase C zeta)
Protein type: EC 2.7.11.13; KINASE; Kinase, protein; Protein kinase, AGC; Protein kinase, Ser/Thr (non-receptor)
UniProt: Q05513
